Organism: Homo sapiens
Category: Metabolic

Summary:
Metabolites of Ivacaftor are predicted with biotransformer.

Proteins:
Cytochrome P450 3A4 (CYP3A4, P08684)

Compounds and other labels in the diagram:
Ivacaftor; Liver

References:
PMID 35536252

Pathway: Ivacaftor Predicted Metabolism Pathway (PW176213)